# Oxygen-independent coproporphyrinogen-III oxidase-like protein yggW (yggW, b2955, UniProt P52062)

Organism: Escherichia coli K-12 MG1655
General function: Involved in coproporphyrinogen oxidase activity

## Pathways
Porphyrin and chlorophyll metabolism (ec00860)

## Metabolites
5'-Deoxyadenosine; Carbon dioxide; Coproporphyrin III; L-Methionine; Protoporphyrinogen IX; S-Adenosylmethionine

## Gene Ontology
Component: cell part; cytoplasm; intracellular part
Function: binding; catalytic activity; coproporphyrinogen oxidase activity; iron-sulfur cluster binding; metal cluster binding; oxidoreductase activity; oxidoreductase activity, acting on the CH-CH group of donors; oxidoreductase activity, acting on the CH-CH group of donors, oxygen as acceptor
Process: metabolic process; nitrogen compound metabolic process; oxidation reduction; porphyrin biosynthetic process; porphyrin metabolic process; tetrapyrrole metabolic process

## References
PMID 9278503, PMID 16738553